Automatic matches of the figure's words to Homo sapiens gene names (unchecked): SSB, ATRIP, ATR, CDC25C, CDK1, CDC25A, WEE1, CDK2, ATM, H2AX, XRCC4, LIG4
Automatic matches of the figure's words to Mus musculus gene names (unchecked): Ssb, Atrip, Atr, Cdc25c, Cdk1, Cdc25a, Wee1, Cdk2, Atm, H2ax, Xrcc4, Lig4

Caption: Schematic representation of the DDR pathway and DDR inhibitors used in preclinical and clinical settings in melanoma. Single strand break (SSB) is recognized by the RPA complex, which leads to the activation of ATR and CHK1. The latter promotes phosphorylation and inactivation of the phosphatases CDC25A and CDC25C, which are involved in dephosphorylation and activation of CDK2 and CDK1, respectively. CHK1 may also be activated by ATM. WEE1 regulates the CDKs activity in a negative manner, playing an essential role in controlling S and M phase entry. The MRN complex recognizes double strand break (DSB), and activates ATM. CHK2 and p53 are the main targets of ATM. Upon activation, CHK2 and p53 can lead to either cell cycle block or apoptosis. Active ATM can also phosphorylate H2AX, which can lead to DNA repair. During SSB formation, ATR can also activate CHK2. PARP, ATR, CHK1, ATM and WEE1 inhibitors are indicated in red. More information about these inhibitors is reported in the main text. DSB can also activate the NHEJ pathway, whose main components include KU70/80, DNA-PK and LIG4/XRCC4. P with red circles stands for phosphorylation.
Paper: Novel Therapeutic Approaches with DNA Damage Response Inhibitors for Melanoma Treatment. Luisa Maresca, et al. Cells. 2022 May;11(9):1466. PMC9099918, F1
Pathway figure: Novel Therapeutic Approaches with DNA Damage Response Inhibitors for Melanoma Treatment
